L-threonine biosynthesis in Rhodococcus opacus (strain B4)

Class: Amino-acid biosynthesis

Sub-pathway: L-threonine from L-aspartate
Step 4 of 5: Homoserine kinase, gene thrB (ROP_11960), UniProt C1AW13, EC 2.7.1.39
  L-homoserine + ATP = O-phospho-L-homoserine + ADP + H(+) [RHEA:13985]
  Location: Cytoplasm
  Evidence for the pathway: by sequence model
